MNXR168564: reaction in the MetaNetX namespace

Reaction: oxidized [electron-transfer flavoprotein] (MNXM1090203) + a 2,3-saturated acyl-CoA (MNXM726999) = reduced [electron-transfer flavoprotein] (MNXM1090204) + a (2E)-enoyl-CoA (MNXM1364410)
Not balanced or not checked.
Compounds:
- oxidized [electron-transfer flavoprotein] (MNXM1090203; rheaG:10685)
- a 2,3-saturated acyl-CoA (MNXM726999; chebi:65111), C24H35N7O17P3S*, charge -4, SMILES [*]CCC(=O)SCCNC(=O)CCNC(=O)[C@H](O)C(C)(C)COP(=O)([O-])OP(=O)([O-])OC[C@H]1O[C@@H](N2C=NC3=C2N=CN=C3N)[C@H](O)[C@@H]1OP(=O)([O-])[O-]
- reduced [electron-transfer flavoprotein] (MNXM1090204; rheaG:10686)
- a (2E)-enoyl-CoA (MNXM1364410; chebi:58856), C24H33N7O17P3S*, charge -4, SMILES [*]/C=C/C(=O)SCCNC(=O)CCNC(=O)[C@H](O)C(C)(C)COP(=O)([O-])OP(=O)([O-])OC[C@H]1O[C@@H](N2C=NC3=C2N=CN=C3N)[C@H](O)[C@@H]1OP(=O)([O-])[O-]

The same reaction in each source database:
- Rhea 44704: a 2,3-saturated acyl-CoA + oxidized [electron-transfer flavoprotein] + H(+) = a (2E)-enoyl-CoA + reduced [electron-transfer flavoprotein]
